N-acetylmuramate degradation in Actinobacillus pleuropneumoniae serotype 5b (strain L20)

Class: Amino-sugar metabolism

Member: N-acetylmuramic acid 6-phosphate etherase, gene murQ (APL_1536), UniProt A3N2I4, EC 4.2.1.126
  N-acetyl-D-muramate 6-phosphate + H2O = N-acetyl-D-glucosamine 6-phosphate + (R)-lactate [RHEA:26410]
  Evidence for the pathway: by sequence model
